Matrix protein import pathway
Protein trafficking in the mitochondrial intermembrane space: mechanisms and links to human disease. Lisa MacPherson, et al. Biochem J. 2017 Aug 1;474(15):2533-2545. PMC5509380, F3

Following their import into the IMS by the TOM complex, matrix proteins pass through the IM-embedded TIM23 (translocase of the inner membrane 23) complex, the central junction for the import of matrix proteins. TIM23 is composed of Tim23 and its subunits Tim17 and Tim50, and also interacts with components of the PAM complex (Tim21, Tim44, Pam16 and Pam18) (1). Proteins associate with Hsp70 bound to the matrix side of TIM23 and are translocated across the IM (2). The incoming proteins are cleaved by MPP, and the activity of Hsp70 is regulated by the nucleotide exchange factor Mge1 (3).
